The Unnexin (Unx) Family (TC 1.A.138)

Transporter Classification Database family. Class 1: Channels/Pores; subclass 1.A: α-Type Channels. 6 transport systems.

1.A.138.1.1  Unnexin1 (Unx1) of 258 aas and 4 TMSs in a 2 + 2 TMS arrangement (possibly with a transmembrane region at the N-terminus of the protein. See family description for more details (Güiza et al. 2023)
Example: Unx1 of kinetoplastids of Trypanosoma cruzi
Substrates: ion, calcium(2+)
Protein: Q4CP61 - Glycosomal membrane protein - Trypanosoma cruzi (strain CL Brener) - 4 TMS

1.A.138.1.2  Unnexin homolog of 254 aas and 4 TMSs
Example: Unx1 homolog of Diplonema papillatum
Protein: KAJ9456123.1 - hypothetical protein DIPPA_18267 - Diplonema papillatum - 4 TMS

1.A.138.1.3  Uncharacterized protein of 235 aas and probably 4 TMSs.
Example: UP of Bodo saltans
Protein: CUG94230 - CUG94230.1 Hypothetical protein, putative - Bodo saltans - 3 TMS

1.A.138.1.4  Uncharacterized protein of 284 aas and 4 probable TMSs.
Example: UP of Strigomonas culicis
Protein: EPY31113.1 - hypothetical protein STCU_03616 - Strigomonas culicis - 1 TMS

1.A.138.1.5  Uncharacterized protein of 278 aas and possibly 4 or more TMSs.
Example: UP of Leishmania major
Protein: XP_001687221.1 - conserved hypothetical protein - Leishmania major strain Friedlin - 1 TMS

1.A.138.2.1  Uncharacterized protein of 232 aas and 4 TMSs. This protein is a distant member of the subfamily 1.A.138.1 but is more closely related to the proteins in TC family 1.A.101. These two families comprise a superfamily.
Example: UP of Diplonema papillatum
Protein: KAJ9467172.1 - hypothetical protein DIPPA_14641 - Diplonema papillatum - 2 TMS